AMP biosynthesis via de novo pathway in Ruminiclostridium cellulolyticum (strain ATCC 35319 / DSM 5812 / JCM 6584 / H10) (Clostridium cellulolyticum)

Class: Purine metabolism

Sub-pathway: AMP from IMP
Step 1 of 2: Adenylosuccinate synthetase, gene purA (Ccel_2419), UniProt B8I5L3, EC 6.3.4.4
  IMP + L-aspartate + GTP = N(6)-(1,2-dicarboxyethyl)-AMP + GDP + phosphate + 2 H(+) [RHEA:15753]
  Cofactors: Mg(2+)
  Location: Cytoplasm
  Function: Plays an important role in the de novo pathway of purine nucleotide biosynthesis. Catalyzes the first committed step in the biosynthesis of AMP from IMP.
  Evidence for the pathway: by sequence model
